RHEA:23140: NMN nucleosidase

Enzyme classification: EC 3.2.2.14, NMN nucleosidase
Equation: beta-nicotinamide D-ribonucleotide + H2O = D-ribose 5-phosphate + nicotinamide + H(+)
Left side:
- beta-nicotinamide D-ribonucleotide [NMN−]: CHEBI:14649; formula C11H14N2O8P, charge -1; SMILES NC(=O)c1ccc[n+]([C@@H]2O[C@H](COP(=O)([O-])[O-])[C@@H](O)[C@H]2O)c1
- H2O [water]: CHEBI:15377; formula H2O, charge 0; SMILES O
Right side:
- D-ribose 5-phosphate [D-ribofuranose 5-phosphate(2−)]: CHEBI:78346; formula C5H9O8P, charge -2; SMILES O=P([O-])([O-])OC[C@H]1OC(O)[C@H](O)[C@@H]1O
- nicotinamide: CHEBI:17154; formula C6H6N2O, charge 0; SMILES NC(=O)c1cccnc1
- H(+) [hydron]: CHEBI:15378; formula H, charge 1; SMILES [H+]
Reaction SMILES (left to right): NC(=O)C1=C[N+]([C@@H]2O[C@H](COP(=O)([O-])[O-])[C@@H](O)[C@H]2O)=CC=C1.[H]O[H]>>O=P([O-])([O-])OC[C@H]1OC(O)[C@H](O)[C@@H]1O.NC(=O)C1=CC=CN=C1.[H+]
Status: approved, chemically balanced.
Gene Ontology function: GO:0019160 NMN nucleosidase activity
Cross-references: EcoCyc NMNNUCLEOSID-RXN; MetaCyc NMNNUCLEOSID-RXN; KEGG R01270

Literature: PMID:4342726, PMID:457634, PMID:3571198
